References for The Copper Resistance Putative Porin (CopB) Family (TC 1.B.76)

Behlau, F., B.I. Canteros, G.V. Minsavage, J.B. Jones, and J.H. Graham. (2011). Molecular characterization of copper resistance genes from Xanthomonas citri subsp. citri and Xanthomonas alfalfae subsp. citrumelonis. Appl. Environ. Microbiol. 77: 4089-4096.
Cortes, L., A.G. Wedd, and Z. Xiao. (2015). The functional roles of the three copper sites associated with the methionine-rich insert in the multicopper oxidase CueO from E. coli. Metallomics 7: 776-785.
Kataoka, K., H. Kogi, S. Tsujimura, and T. Sakurai. (2013). Modifications of laccase activities of copper efflux oxidase, CueO by synergistic mutations in the first and second coordination spheres of the type I copper center. Biochem. Biophys. Res. Commun. 431: 393-397.
Su, J., L. Deng, L. Huang, S. Guo, F. Liu, and J. He. (2014). Catalytic oxidation of manganese(II) by multicopper oxidase CueO and characterization of the biogenic Mn oxide. Water Res 56: 304-313.
Wijekoon, C.J., T.R. Young, A.G. Wedd, and Z. Xiao. (2015). CopC protein from Pseudomonas fluorescens SBW25 features a conserved novel high-affinity Cu(II) binding site. Inorg Chem 54: 2950-2959.
Williams, C.L., H.M. Neu, Y.A. Alamneh, R.M. Reddinger, A.C. Jacobs, S. Singh, R. Abu-Taleb, S.L.J. Michel, D.V. Zurawski, and D.S. Merrell. (2020). Characterization of Copper Resistance Reveals a Role in Virulence. Front Microbiol 11: 16.